Organism: Homo sapiens

Complexes listed under this subunit:
1. SEC61 complex: SEC61G, SEC61B, SEC61A1, [this subunit] [Compleat, SIGNOR; PMID 7961662]
2. Ssh1p translocon complex: SEC61G, SEC61B, [this subunit] [Compleat, ComplexPortal; PMID 35940906, 14755292, 8612571]
3. Sec61alpha-CollagenIV-Hsp47 complex: COL4A1, SERPINH1, SEC61A1, COL4A3, COL4A6, [this subunit] [Compleat; PMID 12532224]

Subunit: SEC61A2